# Laminin-211 complex
Organism: Mus musculus
Complex Portal accession: CPX-3009
Also called: LM-211; Laminin-2 complex; Merosin
Assembly: Heterotrimer.

Major component of basment membranes which binds to cells via a high affinity, cell-surface receptor. Role in the attachment, migration and organization of cells into tissues during embryonic development by interacting with other extracellular matrix components. Promotes basement membrane assembly and peripheral myelinogenesis.

Properties: Complex glycoprotein, consisting of three different polypeptide chains (alpha, beta, gamma), which are bound to each other by disulfide bonds into a cross-shaped molecule comprising one long and three short arms with globules at each end.

Gene Ontology: laminin-2 complex (GO:0005607); extracellular matrix structural constituent (GO:0005201); regulation of cell migration (GO:0030334); regulation of embryonic development (GO:0045995); regulation of cell adhesion (GO:0030155)

Components:
Lamc1 (Laminin subunit gamma-1, UniProt P02468), 1 copy
Lamb1 (Laminin subunit beta-1, UniProt P02469), 1 copy
Lama2 (Laminin subunit alpha-2, UniProt Q60675), 1 copy

Evidence: biological system reconstruction evidence based on inference from background scientific knowledge used in manual assertion (ECO:0005547)
References: PMID 17453709